Organism: Homo sapiens

Steps, following the curated links (steps without a link are placed after those that make their inputs):

1. FOXOA2-, MAFA-, and PAX6-dependent synthesis of PDX1 protein
PDX1 gene => PDX1
Location: nucleoplasm
Positive regulators: FOXA2 | MafA | PAX6
Negative regulators: FOXO1
The PDX1 (IPF1) gene is transcribed, its mRNA is translated, and the protein product is transported to the nucleus. PDX1 transcription is positively regulated by the activities of the FOXA2, MAFA, and PAX6 transcription factors. It is negatively regulated by FOXO1A, so events that deplete the nucleoplasmic pool of FOXO1A increase expression of PDX1. These events and interactions have not been studied directly in humans, but are inferred from corresponding ones worked out in the mouse.
Next: step 2, step 5, step 4, step 3

2. MAFA-, NKX2-2-, PAX6-, and PDX1-dependent synthesis of insulin precursor protein
INS gene [nucleoplasm] => INS(25-110) [endoplasmic reticulum lumen]
Positive regulators: MafA [nucleoplasm] | PDX1 [nucleoplasm] | RFX6:INS gene [nucleoplasm] (active unit: RFX6) | NKX2-2 [nucleoplasm] | PAX6 [nucleoplasm]
The INS1 gene, encoding insulin precursor protein, is transcribed and its mRNA is translated on membrane-associated ribosomes. INS1 transcription is positively regulated by the activities of the MAFA, NKX2-2, PAX6, and PDX1 transcription factors. These events and interactions are inferred from corresponding ones studied in molecular detail in the mouse. RFX6 binds an X box motif in the promoter of the insulin (INS) gene and transactivates transcription (Chandra et al. 2014). RFX6 also activates expression of genes encoding calcium channels. Missense mutations in RFX6 appear to cause neonatal diabetes.
Where:
  RFX6:INS gene = complex of RFX6, INS gene
Leads on, in another pathway, to: Oxidation of cysteine to cystine in Proinsulin

3. NEUROD1- and PDX1-dependent synthesis of glucokinase (GCK) protein
GCK gene [nucleoplasm] => GCK [cytosol]
Positive regulators: PDX1 [nucleoplasm] | NEUROD1 [nucleoplasm]
The glucokinase (GCK) gene is transcribed and its mRNA is translated. GCK transcription is positively regulated by the activity of the NEUROD1 and PDX1 transcription factors. These events and interactions are inferred from corresponding ones studied in molecular detail in the mouse.
Leads on, in another pathway, to: HK1,2,3,GCK,HKDC1 phosphorylate Glc to form G6P

4. PDX1-dependent synthesis of IAPP protein
IAPP gene [nucleoplasm] => IAPP(1-89) [cytosol]
Positive regulators: PDX1 [nucleoplasm]
The IAPP gene, encoding islet amyloid precursor protein, is transcribed and its mRNA is translated. IAPP transcription is positively regulated by PDX1 transcription factor. These events and interactions are inferred from corresponding ones studied in molecular detail in the mouse.

5. PDX1-dependent synthesis of NKX6-1 protein
NKX6-1 gene => NKX6-1
Location: nucleoplasm
Positive regulators: PDX1
In mature beta-cells of the pancreas, the NKX6-1 gene is transcribed, its mRNA is translated, and the protein product is transported to the nucleus. NKX6-1 transcription is positively regulated by the activity of the PDX1 transcription factor. These events and interactions have not been studied directly in humans, but are inferred from corresponding ones worked out in the mouse.

6. HNF1A-dependent synthesis of FOXA3
FOXA3 gene => FOXA3
Location: nucleoplasm
Positive regulators: HNF1A
The FOXA3 gene is transcribed, its mRNA is translated, and the protein product is localized to the nucleoplasm. FOXA3 expression is positively regulated by HNF1A. The molecular details of FOXA3 expression in intact pancreatic beta cells have not been studied in humans, but are inferred from corresponding ones worked out in the mouse (Boj et al. 2001).
Evidence (PubMed): 11717395

7. HNF1A-dependent synthesis of HNF4A
HNF4A gene => HNF-4-alpha
Location: nucleoplasm
Positive regulators: HNF1A
The HNF4A gene is transcribed from either of two promoters, P1 and P2, the resulting mRNA is translated, and the protein products localize in the nucleoplasm. Transcription is positively regulated by HNF1A. Many of the molecular details of these events have not been studied experimentally in humans, but are inferred from mouse model systems (Boj et al. 2001). Transcription in mouse and human pancreatic beta cells is P2-dependent and in humans yields three isoforms of mature HNF4A protein. A point mutation in the human P2 genomic DNA sequence is associated with MODY (maturity onset diabetes of the young), consistent with the hypothesis that P2-mediated transcription is essential for HNF4A expression and normal beta cell function (Hansen et al. 2002).
Where:
  HNF-4-alpha = any of HNF4A-5, HNF4A-6, HNF4A-7
Evidence (PubMed): 11717395, 12235114

8. HNF1A-dependent synthesis of the L isoform of PKLR protein
PKLR gene [nucleoplasm] => PKLR-2 [cytosol]
Positive regulators: HNF1A [nucleoplasm]
The PKLR gene is transcribed, its mRNA is translated, spliced, and translated to yield the L isoform of PKLR protein. PKLR expression is positively regulated by HNF1A. Mutations in HNF1A are associated with a form of MODY (maturity onset diabetes of the young) (Fanjans et al. 2001) but the molecular details of PKLR expression in intact pancreatic beta cells have not been studied in humans, and are inferred from corresponding ones worked out in the mouse.
Evidence (PubMed): 11575290

9. HNF1A-dependent synthesis of GLUT2 protein
SLC2A2 gene [nucleoplasm] => SLC2A2 [plasma membrane]
Positive regulators: HNF1A [nucleoplasm]
The GLUT2 gene is transcribed, its mRNA is translated, and the protein product is localized to the plasma membrane. GLUT2 expression is positively regulated by HNF1A. In vivo, pancreatic GLUT2 expression is positively regulated by HNF1A. Mutations in HNF1A are associated with a form of MODY (maturity onset diabetes of the young) (Fanjans et al. 2001) and interactions between the HNF1A protein product and the GLUT2 promoter have been demomstrated in vitro (Ban et al. 2002). However, the molecular details of GLUT2 expression in intact pancreatic beta cells have not been studied in humans, but are inferred from corresponding ones worked out in the mouse.
Evidence (PubMed): 11575290, 11978637

10. HNF1A-dependent synthesis of HNF4G protein
HNF4G gene => HNF4G
Location: nucleoplasm
Positive regulators: HNF1A
The HNF4G gene is transcribed, its mRNA is translated, and the protein product is localized to the nucleoplasm. HNF4G expression is positively regulated by HNF1A. The molecular details of HNF4G expression in intact pancreatic beta cells have not been studied in humans, but are inferred from corresponding ones worked out in the mouse (Boj et al. 2001).
Evidence (PubMed): 11717395

Participating genes (sub-pathways included) (21): AKT1, AKT2, AKT3, FOXA2, FOXA3, FOXO1, GCK, HNF1A, HNF4A, HNF4G, IAPP, INS, MAFA, NEUROD1, NKX2-2, NKX6-1, PAX6, PDX1, PKLR, RFX6, SLC2A2

Pathway: Regulation of gene expression in beta cells
Reactome R-HSA-210745; GO: endocrine pancreas development (GO:0031018)

Part of: Regulation of beta-cell development
Child pathways:
- AKT-mediated inactivation of FOXO1A

Two transcription factors, PDX1 and HNF1A, play key roles in maintaining the gene expression pattern characteristic of mature beta cells in the endocrine pancreas. Targets of these regulatory molecules include genes encoding insulin, the GLUT2 glucose transporter, the liver- (and pancreas) specific form of pyruvate kinase and other transcription factors including HNF4A, HNF4G, and FOXA3. PDX1 expression in turn is controlled by the activities of MAFA, FOXA2, and PAX6, and negatively regulated via AKT (Chakrabarti and Mirmira 2003; Servitja and Ferrer 2004).
Evidence (PubMed): 15298336, 12591178